Organism: Homo sapiens

Ligands in cell-cell communication lists:
- Potassium: listed by MetaLinksDB; metabolite binding; score 816

Receptor: NR4A2
Protein name: Nuclear receptor subfamily 4 group A member 2